# ELF1
Type: protein
Organism: Homo sapiens
Identifier: P32519
Protein name: ETS-related transcription factor Elf-1

Curated causal relations that act on it:
- PPP2CA (Serine/threonine-protein phosphatase 2A catalytic subunit alpha isoform) down-regulates the activity of ELF1 by dephosphorylation at Thr231 (CPKYIKWtQREKGIF).
  Evidence (PMID 18714041; Homo sapiens): Elf-1 enhances the expression of CD3zeta, whereas it suppresses the expression of FcRgamma gene and lupus T cells have decreased amounts of DNA-binding 98 kDa form of Elf-1. We show that the aberrantly increased PP2A in lupus T cells dephosphorylates Elf-1 at Thr-231. Dephosphorylation results in limited expression and binding of the 98 kDa Elf-1 form to the CD3zeta and FcRgamma promoters. Suppression of the expression of the PP2A leads to increased expression of CD3zeta and decreased expression of FcRgamma genes and correction of the early signaling response
- PPP2CB (Serine/threonine-protein phosphatase 2A catalytic subunit beta isoform) down-regulates the activity of ELF1 by dephosphorylation at Thr231 (CPKYIKWtQREKGIF).
  Evidence (PMID 18714041; Homo sapiens): Elf-1 enhances the expression of CD3zeta, whereas it suppresses the expression of FcRgamma gene and lupus T cells have decreased amounts of DNA-binding 98 kDa form of Elf-1. We show that the aberrantly increased PP2A in lupus T cells dephosphorylates Elf-1 at Thr-231. Dephosphorylation results in limited expression and binding of the 98 kDa Elf-1 form to the CD3zeta and FcRgamma promoters. Suppression of the expression of the PP2A leads to increased expression of CD3zeta and decreased expression of FcRgamma genes and correction of the early signaling response